Text mining of the figure suggests these Homo sapiens genes: BCL10, MALT1, MYD88, TRADD, TRAF2, TRAF6, NOD2

Caption: Polyubiquitination by TRAF2 and TRAF6 not only mediates signaling by TNFR, IL1R and TLR (see ) in the innate immunity pathways, but also plays an important role in adaptive immune responses by activating IKK in response to stimulation of TCR. In T cells, BCL10 and MALT1 activate the ligase activity of TRAF6 (and possibly TRAF2), to catalyze the K63-linked polyubiquitination of NEMO and TRAF6 itself. These ubiquitination events mediate the activation of TAK1 and IKK. NOD2 and RIP2, which trigger innate immune responses against intracellular bacteria, also facilitate the K63-linked polyubiquitination of NEMO. DNA damage leads to the sumoylation and subsequent ubiquitination of NEMO in the nucleus. The ubiquitinated NEMO then exits the nucleus and associates with the other subunits of the cytosolic IKK complex, resulting in IKK activation. Some receptors of the TLR family, including TLR7, 8 and 9, are localized in the endosomal membrane. Stimulation of TLR7/8 and TLR9 by viral RNA and CpG DNA, respectively, leads to the activation of both NF-κB and IRF7, which coordinately regulate interferon production. IRF7 binds to MyD88, which is associated with the endosomal TLRs as well as IRAK and TRAF6. TRAF6 polyubiquitination is required for the activation of IRF7, presumably by promoting the phosphorylation and subsequent nuclear translocation of IRF7.
Paper: Ubiquitin Signaling in the NF-κB Pathway. Zhijian J. Chen. Nat Cell Biol. ;7(8):758-765. PMC1551980, F4
Pathway figure: Ubiquitin Signaling in the NFKB Pathway
